Text mining of the figure suggests these Caenorhabditis elegans genes: pmk-1, atf-7, skn-1, xbp-1, daf-16, hif-1, hsf-1, hlh-30, atfs-1, nhr-49, ire-1
Text mining of the figure suggests these Homo sapiens genes: ATF7, HIF1A, XBP1, TFEB, FOXO3, ATF5
Text mining of the figure suggests these Mus musculus genes: Atf7, Hif1a, Xbp1, Tfeb, Foxo3, Hsf1

Caption: Overall conceptual organization of the transcriptional host response to infection in C. elegans. Bacterial pathogens and microbiota components cause ROS production and nutritional challenge. These twin stresses drive protein misfolding, which in turn drives pathology. ROS sensing leads to activation of the p38 MAPK pathway and inhibition of the insulin pathway, which results in activation of transcription factors SKN-1/NRF2, ATF-7/ATF7, and DAF-16/FOXO3. In addition, ROS activate HIF-1/HIF1α, NHR-49/HNF4, and HLH-30/TFEB. Nutritional challenges, including starvation, also activate NHR-49/HNF4 and HLH-30/TFEB. Protein misfolding and proteostasis loss activate DAF-16/FOXO3, HSF-1/HSF, HLH-30/TFEB, ATFS-1/ATF5, XBP-1/XBP1, and IRE-1/IRE1. Jointly, these transcriptional regulators orchestrate the complex host response to infection in a dynamic fashion. The host response comprises antimicrobial elements, which promote infection clearance, and cytoprotective elements, which promote host resilience. For simplicity, arrows linking transcription factors to each other (e.g. NHR-49 and HLH-30, IRE-1 and SKN-1) are omitted.
Paper: A unifying hypothesis on the central role of reactive oxygen species in bacterial pathogenesis and host defense in C. elegans. Debanjan Goswamy, et al. Curr Opin Immunol. ;68:9-20. PMC7925333, F3
Pathway figure: Major intestinal host defense pathways identified in C. elegans
